Organism: Yersinia pseudotuberculosis serotype O:3 (strain YPIII)

Sub-pathway: protein N(6)-(lipoyl)lysine from lipoate
Step 1 of 2: Lipoate-protein ligase A, gene lplA (YPK_1839), UniProt B1JJ36, EC 6.3.1.20
  L-lysyl-[lipoyl-carrier protein] + (R)-lipoate + ATP = N(6)-[(R)-lipoyl]-L-lysyl-[lipoyl-carrier protein] + AMP + diphosphate + H(+) [RHEA:49288]
  Location: Cytoplasm
  Evidence for the pathway: by sequence model
Step 2 of 2: Lipoate-protein ligase A, gene lplA (YPK_1839), UniProt B1JJ36, EC 6.3.1.20
  L-lysyl-[lipoyl-carrier protein] + (R)-lipoate + ATP = N(6)-[(R)-lipoyl]-L-lysyl-[lipoyl-carrier protein] + AMP + diphosphate + H(+) [RHEA:49288]
  Location: Cytoplasm
  Evidence for the pathway: by sequence model

Pathway: protein lipoylation via exogenous pathway (protein modification) in Yersinia pseudotuberculosis serotype O:3 (strain YPIII).
